Reaction: alpha-D-ribose 1-phosphate (MNXM1103205) + hypoxanthine (MNXM732487) = myo-inositol (MNXM1105941) + phosphate (MNXM9)
Not balanced or not checked.

The same reaction in each source database:
- ModelSEED: Phosphate + L-Inositol = HYXN + Ribose 1-phosphate

Names: rbs_352

Source identifiers: ModelSEED rxn11111
MetaNetX MNXR136488
